Reaction: 2 S-adenosyl-L-homocysteine + 2 H(+) + syringetin = 2 S-adenosyl-L-methionine + myricetin
Mass and charge balanced.
Compounds:
- S-adenosyl-L-homocysteine (MNXM1102167; chebi:57856), C14H20N6O5S, charge 0, SMILES NC1=NC=NC2=C1N=CN2[C@@H]1O[C@H](CSCC[C@H]([NH3+])C(=O)[O-])[C@@H](O)[C@H]1O
- H(+) (MNXM1; mnx:PROTON), H, charge 1, SMILES [H+]
- syringetin (MNXM2733; chebi:58412), C17H13O8, charge -1, SMILES COC1=CC(C2=C([O-])C(=O)C3=C(C=C(O)C=C3O)O2)=CC(OC)=C1O
- S-adenosyl-L-methionine (MNXM1363767; chebi:59789), C15H23N6O5S, charge 1, SMILES C[S+](CC[C@H]([NH3+])C(=O)[O-])C[C@H]1O[C@@H](N2C=NC3=C2N=CN=C3N)[C@H](O)[C@@H]1O
- myricetin (MNXM1936; chebi:58395), C15H9O8, charge -1, SMILES O=C1C([O-])=C(C2=CC(O)=C(O)C(O)=C2)OC2=C1C(O)=CC(O)=C2

The same reaction in each source database:
- ModelSEED: 2 S-Adenosyl-L-methionine + Myricetin = 2 S-Adenosyl-homocysteine + 2 H+ + Syringetin

Names: S-adenosyl-L-methionine:myricetin O-methyltransferase; 2.1.1.149-RXN.c; myricetin O-methyltransferase
EC numbers: 2.1.1.149 (Transferred entry: 2.1.1.267)
Source identifiers: ModelSEED rxn17415
MetaNetX MNXR166337
